Relations of Homo sapiens ARHGAP18 in Comparative Toxicogenomics Database, through Pathway Commons
Pathway Commons computed the links between genes from records about chemicals. Many just mean that two genes share a chemical or a treatment in the cited papers.

ARHGAP18 has its expression controlled by ESR2 [PMID 20404318]; NOG [PMID 27188386]; PPARA [PMID 19710929].
ARHGAP18 is affected by (-)-demecolcine [PMID 23649840]; (-)-epigallocatechin 3-gallate [PMID 22079256]; 17beta-estradiol [PMID 20404318, 31614463]; 2,3,7,8-tetrachlorodibenzodioxine [PMID 19933214, 20106945]; Arsenic Trioxide [PMID 27829220]; Dasatinib [PMID 20579391]; N(alpha)-methyl-L-tryptophan [PMID 31054353]; S-(1,2-dichlorovinyl)-L-cysteine [PMID 35811015]; Vincristine [PMID 23649840]; all-trans-retinoic acid [PMID 21934132, 33167477]; benzo[a]pyrene [PMID 20064835, 20106945, 21632981, 22316170, 26238291]; benzo[a]pyrene diol epoxide I [PMID 19150397, 20382639]; bis(2-ethylhexyl) phthalate [PMID 31163220]; bisphenol A [PMID 25181051, 29275510, 30903817, 31601247, 34186270, 34947998]; cadmium dichloride [PMID 26472689]; caffeine [PMID 35688186]; carbamazepine [PMID 25979313]; cobalt dichloride [PMID 19320972, 24386269]; copper(II) sulfate [PMID 19549813]; coumarin [PMID 35688186]; cyclosporin A [PMID 25562108]; dicrotophos [PMID 28302478]; dorsomorphin [PMID 27188386]; doxorubicin [PMID 29803840]; ethyl methanesulfonate [PMID 23649840].
ARHGAP18 is affected by formaldehyde [PMID 23649840]; fulvestrant [PMID 31601247]; hydrogen peroxide [PMID 18951874]; ivermectin [PMID 32959892]; lipopolysaccharide [PMID 35811015]; melphalan [PMID 22363485]; mercury dibromide [PMID 26272509, 27188386]; methyl methanesulfonate [PMID 23649840]; methylmercury chloride [PMID 28001369]; nickel sulfate [PMID 22714537]; panobinostat [PMID 26272509, 27188386]; paracetamol [PMID 21420995, 33387578]; perfluorooctanoic acid [PMID 26879310]; phenylmercury acetate [PMID 26272509, 27188386]; pirinixic acid [PMID 19710929]; potassium chromate [PMID 22079256]; progesterone [PMID 20864642]; quercetin [PMID 21632981]; silicon dioxide [PMID 25895662]; sodium arsenite [PMID 20371982, 22714537]; sunitinib [PMID 31533062]; testosterone [PMID 33359661]; thimerosal [PMID 27188386]; trichostatin A [PMID 24935251, 26272509, 27188386]; valproic acid [PMID 23179753, 23527032, 24383497, 24935251, 25979313, 26272509 and 3 more].
ARHGAP18 is affected by vorinostat [PMID 26272509, 27188386]; zoledronic acid [PMID 20977926].